KIF22 (Homo sapiens): relations recorded in Comparative Toxicogenomics Database

KIF22 is affected by 17beta-hydroxy-5alpha-androstan-3-one [PMID 29581250]; 2,2',4,4'-Tetrabromodiphenyl ether [PMID 31173147]; 2,3,7,8-tetrachlorodibenzodioxine [PMID 12377990, 33387578, 34747641]; 2,3-dimethoxynaphthalene-1,4-dione [PMID 19031421]; 2-palmitoylglycerol [PMID 37199045]; FR900359 [PMID 37730182]; N-Nitrosopyrrolidine [PMID 32234424]; Resveratrol [PMID 23557933]; all-trans-retinoic acid [PMID 16249480, 33167477]; benzo[a]pyrene [PMID 27901495]; benzo[a]pyrene diol epoxide I [PMID 20382639]; bis(2-chloroethyl) sulfide [PMID 25102026]; bisphenol A [PMID 29097150, 29275510, 30903817, 32145629, 32156529, 33670352 and 2 more]; bortezomib [PMID 20977926]; cadmium atom [PMID 24376830]; caffeine [PMID 35688186]; cobalt dichloride [PMID 19376846]; copper(II) sulfate [PMID 19549813]; coumarin [PMID 35688186]; cyclosporin A [PMID 20106945, 21632981, 25562108]; diallyl trisulfide [PMID 34995734]; dioxygen [PMID 26516004]; geraniol [PMID 27683099]; ivermectin [PMID 32959892]; lucanthone [PMID 21148553].
KIF22 is affected by perfluorononanoic acid [PMID 32588087]; perfluorooctanoic acid [PMID 36326898]; propanal [PMID 26079696]; sodium arsenite [PMID 29301061, 34032870]; sunitinib [PMID 31533062]; trichostatin A [PMID 28542535]; valproic acid [PMID 29154799].